Organism: Homo sapiens

Steps in order:

(1) ANKLE2 is deacetylated by SIRT2
ANKLE2 (LEM4) is required for normal nuclear envelope (NE) formation at the end of mitosis (Ascencio et al. 2012, Kaufmann et al. 2016). Deacetylation of ANKLE2 on residue K302 by SIRT2 promotes this process (Kaufman et al. 2016).
Inputs: Ac-K302-ANKLE2 [endoplasmic reticulum membrane] + H2O [cytosol] + NAD [cytosol]
Outputs: NAM [cytosol] + 2'-O-acetyl-ADP-ribose [cytosol] + ANKLE2 [endoplasmic reticulum membrane]
Enzyme or catalyst: SIRT2 [cytosol], NAD-dependent protein lysine deacetylase activity (EC 2.3.1.286)
Where:
  Ac-K302-ANKLE2: with N6-acetyl-L-lysine at 302
  NAM = nicotinamide
  2'-O-acetyl-ADP-ribose = 2''-O-acetyl-ADP-D-ribose
PMID: 27875273, 22770216
Leads to: step 2, step 5

(2) ANKLE2 binds PP2A
ANKLE2 binds the PP2A complex that contains the B55-alpha regulatory subunit and facilitates BANF1 dephosphorylation (Asencio et al. 2012).
Inputs: ANKLE2 [endoplasmic reticulum membrane] + PP2A (Aalpha:B55alpha:Calpha) [cytosol]
Outputs: ANKLE2:PP2A [endoplasmic reticulum membrane]
Where:
  PP2A (Aalpha:B55alpha:Calpha) = complex of PPP2R2A, PPP2R1A, PPP2CA
  ANKLE2:PP2A = complex of ANKLE2, PP2A (Aalpha:B55alpha:Calpha)
PMID: 22770216
Leads to: step 3

(3) PP2A dephosphorylates BANF1
The PP2A complex that contains the regulatory subunit PPP2R2A (B55-alpha) is the only phosphatase essential for mitotic exit (Schmitz et al. 2010). It is also necessary for BANF1 (BAF) dephosphorylation in anaphase/telophase. ANKLE2 binds the PP2A complex that contains the B55-alpha regulatory subunit and facilitates BANF1 dephosphorylation (Asencio et al. 2012).
Inputs: p-T2,T3,S4-BAF + 6 H2O
Outputs: BANF1 homodimer + 6 Pi
Compartment: cytosol
Enzyme or catalyst: ANKLE2:PP2A [endoplasmic reticulum membrane], protein serine/threonine phosphatase activity (active unit: PP2A (Aalpha:B55alpha:Calpha)) (EC 3.1.3.16)
Where:
  p-T2,T3,S4-BAF = complex of 2 p-T2,T3,S4-BANF1
  p-T2,T3,S4-BANF1: with O-phospho-L-threonine at 2, O-phospho-L-threonine at 3, O-phospho-L-serine at 4
  BANF1 homodimer = complex of 2 BANF1
PMID: 20711181, 22770216
Leads to: step 4

(4) BANF1 binds chromatin, EMD/TMPO/LEMD3/LEMD2 and lamins
In late anaphase/early telophase, the separated sister chromatids usually coalesce into a single "chromatin disc". At the surface of the chromatin disc, there is an accumulation of dephosphorylated BANF1 (BAF) (Kaufmann et al. 2016), as well as proteins EMD (emerin), TMPO (LAP2beta), LEMD3 (MAN1), LEMD2 (LEM2) and lamins (Haraguchi et al. 2008, Asencio et al. 2012). Collectively, these interactions promote enclosure of the separated sister chromatids with nuclear membranes (Anderson et al. 2009).
Inputs: BANF1 homodimer [cytosol] + EMD/ TMPO/ LEMD3/ LEMD2 [nuclear envelope] + Lamin dimers [cytosol] + Chromatin [chromosome]
Outputs: EMD/TMPO/LEMD3/LEMD2:Lamin filaments:BANF1:Chromatin [nuclear envelope]
Where:
  EMD/ TMPO/ LEMD3/ LEMD2 = any of EMD, TMPO-1, LEMD3(1-911), LEMD2
  Lamin dimers = any of 2xLMNA-2, 2xLMNA-1, 2xLMNAB1
  2xLMNA-2 = complex of 2 LMNA-2
  2xLMNA-1 = complex of 2 LMNA-1
  2xLMNAB1 = complex of 2 LMNB1
  Chromatin = any of Sister Centromere, Sister Chromatid
  EMD/TMPO/LEMD3/LEMD2:Lamin filaments:BANF1:Chromatin = complex of EMD/ TMPO/ LEMD3/ LEMD2, Chromatin, BANF1 homodimer, Lamin filaments
PMID: 27875273, 22770216, 19620630, 18628300

(5) ANKLE2 binds VRK1,(VRK2)
Both human ANKLE2 and the C. elegans ortholog LEM4 bind VRK1 (and possibly VRK2), the kinase responsible for phosphorylation of BANF1 (BAF) in mitotic prophase, and inhibit VRK1 catalytic activity (Asencio et al. 2012).
Inputs: VRK1,(VRK2) [cytosol] + ANKLE2 [endoplasmic reticulum membrane]
Outputs: LEM4:VRK1/VRK2 [endoplasmic reticulum membrane]
Where:
  VRK1,(VRK2) = any of VRK1, VRK2-2
  LEM4:VRK1/VRK2 = complex of VRK1,(VRK2), ANKLE2
PMID: 22770216

(6) CDK1 phosphorylates LBR
During mitosis, CDK1 phosphorylates LBR (lamin B receptor) on N-terminal serine residues S71 and S86. S71 is the major CDK1 phosphorylation site in LBR (Tseng and Chen 2011).
Inputs: LBR [nuclear envelope] + 2 ATP [cytosol]
Outputs: p-S71,S86-LBR [nuclear envelope] + 2 ADP [cytosol]
Enzyme or catalyst: CCNB1,CCNB2:p-T161-CDK1 [cytosol], cyclin-dependent protein serine/threonine kinase activity (EC 2.7.11.22)
Where:
  p-S71,S86-LBR: with O-phospho-L-serine at 71, O-phospho-L-serine at 86
  CCNB1,CCNB2:p-T161-CDK1 = any of CCNB1:p-T161-CDK1, CCNB2:p-T161-CDK1
  CCNB1:p-T161-CDK1 = complex of CCNB1, p-T161-CDK1
  p-T161-CDK1: with O-phospho-L-threonine at 161
  CCNB2:p-T161-CDK1 = complex of CCNB2, p-T161-CDK1
PMID: 21795390
Leads to: step 7

(7) LBR binds KPNB1
Phosphorylation of LBR (lamin B receptor) at serine residue S71 drives binding of LBR to KPNB1 (importin beta) (Lu et al. 2010). This prevents premature association of nascent nuclear membranes with chromatin in anaphase (Tseng and Chen 2011). Dephosphorylation of this site is suggested to promote NE reassembly (Tseng and Chen 2011).
Inputs: p-S71,S86-LBR [nuclear envelope] + KPNB1 [cytosol]
Outputs: p-S71,S86-LBR:KPNB1 [nuclear envelope]
Where:
  p-S71,S86-LBR:KPNB1 = complex of p-S71,S86-LBR, KPNB1
PMID: 21795390, 20576617

Members (19): ANKLE2, BANF1, CCNB1, CCNB2, CDK1, EMD, KPNB1, LBR, LEMD2, LEMD3, LMNA, LMNB1, PPP2CA, PPP2R1A, PPP2R2A, SIRT2, TMPO, VRK1, VRK2

These steps make up the pathway: Initiation of Nuclear Envelope (NE) Reformation
Reactome R-HSA-2995383

Part of: Nuclear Envelope (NE) Reassembly

Reassembly of the nuclear envelope (NE) is initiated at late anaphase/early telophase when BANF1 (BAF), which is dispersed throughout the cytoplasm during metaphase, accumulates on the surfaces of coalesced chromosomes. This is coordinated with the chromatin association of membranes and inner nuclear membrane proteins that include EMD (emerin), TMPO (LAP2beta), LEMD3 (MAN1) and LEMD2 (LEM2), and lamins (Haraguchi et al. 2008, reviewed by Wandke and Kutay 2013). The DNA-cross-bridging activity of BANF1 is required for individual chromosomes to properly coalesce for enclosure in a single nucleus (Samwer et al. 2017).
PMID: 28841419, 18628300, 23498932